Reaction: NADH (MNXM10) + H(+) (MNXM1) + 16alpha-hydroxyestrone (MNXM3794) = 16alpha,17beta-estriol (MNXM2673) + NAD(+) (MNXM8)
Mass and charge balanced.
Compounds:
- NADH (MNXM10; chebi:57945), C21H27N7O14P2, charge -2, SMILES NC(=O)C1=CN([C@@H]2O[C@H](COP(=O)([O-])OP(=O)([O-])OC[C@H]3O[C@@H](N4C=NC5=C4N=CN=C5N)[C@H](O)[C@@H]3O)[C@@H](O)[C@H]2O)C=CC1
- H(+) (MNXM1; mnx:PROTON), H, charge 1, SMILES [H+]
- 16alpha-hydroxyestrone (MNXM3794; chebi:776), C18H22O3, charge 0, SMILES C[C@]12CC[C@@H]3C4=C(C=C(O)C=C4)CC[C@H]3[C@@H]1C[C@@H](O)C2=O
- 16alpha,17beta-estriol (MNXM2673; chebi:27974), C18H24O3, charge 0, SMILES C[C@]12CC[C@@H]3C4=C(C=C(O)C=C4)CC[C@H]3[C@@H]1C[C@@H](O)[C@@H]2O
- NAD(+) (MNXM8; chebi:57540), C21H26N7O14P2, charge -1, SMILES NC(=O)C1=CC=C[N+]([C@@H]2O[C@H](COP(=O)([O-])OP(=O)([O-])OC[C@H]3O[C@@H](N4C=NC5=C4N=CN=C5N)[C@H](O)[C@@H]3O)[C@@H](O)[C@H]2O)=C1

The same reaction in each source database:
- BiGG: Nicotinamide adenine dinucleotide + Estriol c = H+ + Nicotinamide adenine dinucleotide - reduced + 16alpha-Hydroxyestrone
- KEGG: Estriol + NAD+ <=> 16alpha-Hydroxyestrone + NADH + H+
- ModelSEED: NAD + Estriol = NADH + H+ + 16alpha-Hydroxyestrone
- VMH: h + Nicotinamide adenine dinucleotide - reduced + 16alpha-Hydroxyestrone => Nicotinamide adenine dinucleotide + estriol

Names: estriol:NAD+ 17-oxidoreductase; Estriol:NAD+ 17-oxidoreductase; R04681; 17beta-estradiol 17-dehydrogenase
EC numbers: 1.1.1.62 (17beta-estradiol 17-dehydrogenase)
Source identifiers: BiGG ESTR2r, KEGG R04681, ModelSEED rxn03200, VMH ESTR2r
MetaNetX MNXR109041
